Organism: Homo sapiens

Regulation collected from pathway and interaction resources:
SRC (Proto-oncogene tyrosine-protein kinase Src) activates [this gene product] [DOMINO, KEGG, SPIKE, dbPTM; PMID 17474147, 18083107, 8756631]
FYN (Tyrosine-protein kinase Fyn) activates [this gene product] [DOMINO, SIGNOR, SPIKE; PMID 17474147, 8756631]
BLK (Tyrosine-protein kinase Blk) activates [this gene product] [PhosphoSite, SIGNOR, iPTMnet; PMID 8756631]
LYN (Tyrosine-protein kinase Lyn) activates [this gene product] [PhosphoNetworks, PhosphoSite, SIGNOR, Wang, iPTMnet, phosphoELM; PMID 8756631]
NCOA1 (Nuclear receptor coactivator 1) activates [this gene product] [KEGG, SPIKE; PMID 17474147]
SYK (Tyrosine-protein kinase SYK) activates [this gene product] [KEGG, PhosphoNetworks, PhosphoSite, SIGNOR, Wang, iPTMnet, phosphoELM; PMID 8756631]
Signalling regulators without a cited paper, each activates [this gene product]: HCK [KEGG, Wang]; IGHV4-38-2, IGHV4-39 [KEGG]
FOXP3 (Forkhead box protein P3) regulates transcription of [this gene product] [HTRIdb; PMID 20554955]
Phosphorylation at Tyr287 by SYK [KEA, PhosphoNetworks, PhosphoSite, SIGNOR, phosphoELM; PMID 8756631]
Phosphorylation at Tyr294 by SRC [dbPTM; PMID 8756631]; BLK [SIGNOR; PMID 8756631]; FYN [SIGNOR; PMID 8756631]
Phosphorylation at Tyr310 by SRC [dbPTM; PMID 18083107, 8756631]; LYN [KEA, PhosphoNetworks, PhosphoSite, SIGNOR, phosphoELM; PMID 8756631]; SYK [PhosphoSite, SIGNOR; PMID 8756631]; BLK [PhosphoSite, SIGNOR; PMID 8756631]; FYN [PhosphoSite]
Binding partners, no direction known: CRK [DOMINO, SPIKE; PMID 17474147]; NCK1 [DOMINO, SPIKE; PMID 17474147]; PLCG1 [DOMINO, SPIKE; PMID 17474147]

Intercellular roles and location: cell surface, extracellular, intracellular, plasma membrane, plasma membrane transmembrane, receptor, transmembrane, transmembrane predicted

Target: FCGR2C
Identifier: P31995
Protein name: Low affinity immunoglobulin gamma Fc region receptor II-c